A KEGG ortholog group

## Functional classification
* KEGG Orthology (KO) > Brite Hierarchies > Protein families: genetic information processing > Ubiquitin system
* Ubiquitin system > Ubiquitin ligases (E3) > Multi subunit type E3 > Cul4 complex > Target recognizing subunit (DCAF)

Name of this ortholog: DDB1- and CUL4-associated factor 11
KEGG ortholog K11801
Symbol: DCAF11

## Genes in model organisms
* Homo sapiens (human): DCAF11
* Mus musculus (house mouse): Dcaf11
* Drosophila melanogaster (fruit fly): CG9945
* Caenorhabditis elegans (nematode): wdr-23
* Arabidopsis thaliana (thale cress): AT4G03020
* Rattus norvegicus (rat): Dcaf11
* Danio rerio (zebrafish): dcaf11
* Oryza sativa japonica (Japanese rice): 4337782, 4338763, 9266898

## References
* Jin J et al. A family of diverse Cul4-Ddb1-interacting proteins includes Cdt2, which is required for S phase destruction of the replication factor Cdt1. Mol Cell 23:709-21 (2006) PMID:16949367
